kaempferol 4'-O-methyltransferase
EC 2.1.1.155
Class: Transferases > Transferring one-carbon groups > Methyltransferases
Systematic name: S-adenosyl-L-methionine:kaempferol 4'-O-methyltransferase
Also called: S-adenosyl-L-methionine:flavonoid 4'-O-methyltransferase; F 4'-OMT

## Reaction
  S-adenosyl-L-methionine + kaempferol = S-adenosyl-L-homocysteine + kaempferide

## Reactions in KEGG
  Kaempferol + S-Adenosyl-L-methionine <=> Kaempferide + S-Adenosyl-L-homocysteine (R06807)

## Substrates
  S-adenosyl-L-methionine; kaempferol

## Products
  S-adenosyl-L-homocysteine; kaempferide

## Pathways
  Flavone and flavonol biosynthesis (map00944)

## Comment
  The enzyme acts on the hydroxy group in the 4'-position of some flavones, flavanones and isoflavones. Kaempferol, apigenin and kaempferol triglucoside are substrates, as is genistein, which reacts more slowly. Compounds with an hydroxy group in the 3' and 4' positions, such as quercetin and eriodictyol, do not act as substrates. Similar to EC 2.1.1.75, apigenin 4'-O-methyltransferase and EC 2.1.1.83, 3,7-dimethylquercetin 4'-O-methyltransferase.

## History
  EC 2.1.1.155 created 2004

## References
  Curir P et al. Purification and properties of a new S-adenosyl-L-methionine:flavonoid 4'-O-methyltransferase from carnation (Dianthus caryophyllus L.). Eur J Biochem 270:3422-31 (2003) PMID:12899699
